MNXR166913: reaction in the MetaNetX namespace

Reaction: an N-acylsphing-4-enine (MNXM1364138) + phosphate (MNXM9) = an N-acylsphing-4-enine 1-phosphate (MNXM741442) + H2O (WATER)
Not balanced or not checked.

The same reaction in each source database:
- Rhea 33743: an N-acylsphing-4-enine 1-phosphate + H2O = an N-acylsphing-4-enine + phosphate
